AXL1 (SGD:S000006326)
Organism: Saccharomyces cerevisiae S288C
Type: Gene Ontology causal activity model

Annotated activities:
- AXL1 has metalloendopeptidase activity [PMID 7569998]
- AXL1 has metalloendopeptidase activity; input MFA1 [PMID 7569998]
- AXL1 acts in cytogamy [PMID 9744878]
- AXL1 acts in peptide pheromone maturation (input MFA1) [PMID 7569998]
- AXL1 acts in axial cellular bud site selection [PMID 7990931]
- AXL1 has zinc ion binding [PMID 30358795]
Other statements:
- AXL1 (located in cellular bud neck) [PMID 12176366]
- AXL1 (located in mating projection tip) [PMID 12176366]